Organism: Homo sapiens
Assembly: Heterodimer

Components:
1. JUNB (Transcription factor JunB, UniProt P17275), 1 copy
2. BATF (Basic leucine zipper transcriptional factor ATF-like, UniProt Q16520), 1 copy

Evidence: physical interaction evidence used in manual assertion (ECO:0000353); intact:EBI-26587725
References: PMID 28186491, PMID 23661758, PMID 29234109

Complex: bZIP transcription factor complex, BATF-JUNB
Complex Portal accession: CPX-7003
Also called: JUNB-BATF transcription factor complex

Transcription factor complex which binds to a specific DNA consensus sequence to regulate transcription. The DNA recognition sequence depends on the composition of the bZIP dimer with the complex either binding to the preferred region of one of the partners or to a novel bZIP cognate site. Regulates the expression of Th17-related genes.

Properties: Dimerization is mediated by the basic leucine-zipper (bZIP) 60-80 amino acid domain, consisting of a highly conserved DNA binding basic region and a more diversified leucine zipper dimerization region. The latter domain adopts an alpha helical structure where leucine, or leucine-like, side chains line up on the same side of the helix and interact with the alpha helix of the leucine zipper of the other family member to enable dimer formation. DNA binding specificity appears to be linked to low-affinity binding sites which guide transcription factors to their cognate target sites.

Gene Ontology: regulation of transcription by RNA polymerase II (GO:0006357); nucleus (GO:0005634); RNA polymerase II transcription regulatory region sequence-specific DNA binding (GO:0000977); DNA-binding transcription factor activity, RNA polymerase II-specific (GO:0000981); RNA polymerase II transcription regulator complex (GO:0090575); regulation of T-helper 17 cell differentiation (GO:2000319)